MNXR154131: Efflux of 7-hydroxy-3-alpha-iso-pravastatin into bile

Reaction: H(+) (MNXM1) [side 1] + ADP (MNXM40333) [side 1] + 7-hydroxy-3-alpha-iso-pravastatin (MNXM744475) [side 2] + phosphate (MNXM9) [side 1] = ATP (MNXM3) [side 1] + 7-hydroxy-3-alpha-iso-pravastatin (MNXM744475) [side 1] + H2O (WATER) [side 1]
Mass and charge balanced. Transport between compartments.
Compounds:
- H(+) (MNXM1; mnx:PROTON), H, charge 1, SMILES [H+]
- ADP (MNXM40333; chebi:456216), C10H12N5O10P2, charge -3, SMILES NC1=NC=NC2=C1N=CN2[C@@H]1O[C@H](COP(=O)([O-])OP(=O)([O-])[O-])[C@@H](O)[C@H]1O
- 7-hydroxy-3-alpha-iso-pravastatin (MNXM744475; biggM:7hpvs), C23H35NaO8, charge 0, SMILES CCC(C)C(=O)OC1C(O)C=CC2=CC(O)C(C)C(CCC(O)CC(O)CC(=O)O[Na])C21
- phosphate (MNXM9; chebi:43474), HO4P, charge -2, SMILES [H]OP(=O)([O-])[O-]
- ATP (MNXM3; chebi:30616), C10H12N5O13P3, charge -4, SMILES NC1=NC=NC2=C1N=CN2[C@@H]1O[C@H](COP(=O)([O-])OP(=O)([O-])OP(=O)([O-])[O-])[C@@H](O)[C@H]1O
- H2O (WATER; mnx:WATER), H2O, charge 0, SMILES [H]O[H]

The same reaction in each source database:
- BiGG 7HPVSteb (Efflux of 7-hydroxy-3-alpha-iso-pravastatin into bile): ADP C10H12N5O10P2 [cytosol] + H+ [cytosol] + Phosphate [cytosol] + 7-hydroxy-3-alpha-iso-pravastatin [extracellular] = ATP C10H12N5O13P3 [cytosol] + H2O H2O [cytosol] + 7-hydroxy-3-alpha-iso-pravastatin [cytosol]
